OR2T1 (olfactory receptor, family 2, subfamily T, member 1)
Signalling relations curated in SPIKE. Organism: Homo sapiens.

- Member of: Olfactory receptors-F2 (family)